Pathway: glycine biosynthesis
Organism: Sorangium cellulosum (strain So ce56) (Polyangium cellulosum (strain So ce56))

Class: Amino-acid biosynthesis

Sub-pathway: glycine from L-serine
Step 1 of 1: Serine hydroxymethyltransferase, gene glyA (sce6587), UniProt A9GPH2, EC 2.1.2.1
  (6R)-5,10-methylene-5,6,7,8-tetrahydrofolate + glycine + H2O = (6S)-5,6,7,8-tetrahydrofolate + L-serine [RHEA:15481]
  Cofactors: pyridoxal 5'-phosphate
  Location: Cytoplasm
  Evidence for the pathway: by sequence model
